Curated chemical-gene interactions, Comparative Toxicogenomics Database
Organism: Danio rerio

The compound results in increased expression of mRNA:
- asb16, elavl2, lim2.2, pm20d1.1, sycp3, zmynd8 (PMID 22265815)

The compound results in decreased expression of mRNA:
- khdrbs2, miox (PMID 22265815)

Effects on cell and tissue processes:
- the compound inhibits the reaction [sodium arsenite results in increased spinal cord motor neuron differentiation], in Embryo, Nonmammalian, Spinal Cord (PMID 36587726)
- the compound results in decreased spinal cord motor neuron differentiation, in Embryo, Nonmammalian, Spinal Cord (PMID 36587726)

Compound: GANT 61 (MeSH C551027)
